Azathioprine (cpd16324) in ModelSEED biochemistry

formula C9H7N7O2S, charge 0, mass 277.0; SMILES Cn1cnc([N+](=O)[O-])c1Sc1ncnc2[nH]cnc12; InChIKey LMEKQMALGUDUQG-UHFFFAOYSA-N

Synonyms: 6-[(1-methyl-4-nitro-1H-imidazol-5-yl)sulfanyl]-7H-purine; Imuran

KEGG C06837; MetaCyc CPD-20732

Consumed in:
- 2 H+ + Azathioprine <=> Mercaptopurine + 1-Methyl-4-nitroimidazole (rxn11762)
- 2 H+ + Azathioprine <=> Thiopurine + 1-Methyl-4-nitroimidazole (rxn39889)